Organism: Homo sapiens
Source: CollecTRI2
Regulator class: DNA-binding transcription factor
Content: signed links from curated resources and from text mining of abstracts (ExTRI2); counts in brackets are statements of an increase or a decrease

Activated targets (4):
- SNAI1 (snail family transcriptional repressor 1): ExTRI2 (2 up, 0 down); PMID 31908487
- TP53 (tumor protein p53): ExTRI2; PMID 36658883
- EZH2 (enhancer of zeste 2 polycomb repressive complex 2 subunit): ExTRI2; PMID 32436117
- EED (embryonic ectoderm development): ExTRI2; PMID 32436117

Repressed targets (7):
- CDKN2A (cyclin dependent kinase inhibitor 2A): ExTRI2, NTNU Curated (1 up, 2 down); PMID 21059868, 26494712
- ENPP2 (ectonucleotide pyrophosphatase/phosphodiesterase 2): ExTRI2; PMID 37230222
- FOXD3 (forkhead box D3): ExTRI2; PMID 21193838
- KLF4 (KLF transcription factor 4): ExTRI2; PMID 21193838
- MDM2 (MDM2 proto-oncogene): ExTRI2 (0 up, 4 down); PMID 30385522, 30115703
- SUZ12 (SUZ12 polycomb repressive complex 2 subunit): ExTRI2; PMID 32436117
- TBX3 (T-box transcription factor 3): ExTRI2; PMID 21193838

Targets with no sign in the literature, given a negative sign by the database's default rules (2):
- REC8 (REC8 meiotic cohesin complex component): ExTRI2; PMID 9173905
- SHH (sonic hedgehog signaling molecule): NTNU Curated; PMID 15294861

Regulator: MTF2 (metal response element binding transcription factor 2)
